all-trans-retinol (Homo sapiens): relations recorded in Recon X
The pairs below are inferred automatically from reactions and complexes. Any citations are for those, not for the pair itself.

all-trans-retinol is produced from 13-cis-retinal [PMID 9115228]; retinal [PMID 1503811, 7836368, 9115228, 12226107, 12372410, 12435598 and 2 more]; retinol [PMID 1503811, 11606944].
all-trans-retinol is used to produce 13-cis-retinal [PMID 9115228]; lysophosphatidylcholine [PMID 1503811]; retinal [PMID 1503811, 7836368, 9115228, 12226107, 12372410, 12435598 and 2 more]; retinol [PMID 1503811, 11606944].
all-trans-retinol reacts with 1,2-diacyl-sn-glycero-3-phosphocholine(1+) [PMID 1503811].